Relations of Homo sapiens PAPSS2 in HumanCyc, through Pathway Commons
These relations were computed from reaction records, so a cited paper may support only one of the underlying steps.

PAPSS2 catalyses a step that follows the step catalysed by ARSA [PMID 9668121]; ARSD [PMID 9668121]; ARSF [PMID 9668121]; ARSG [PMID 9668121]; ARSJ [PMID 9668121]; ARSK [PMID 9668121]; ARSL [PMID 9668121]; GALNS [PMID 1953646, 6213226, 9668121]; GNS [PMID 3689314, 9668121]; SGSH [PMID 9668121]; SLC26A2 [PMID 7923357, 9576487, 9668121, 9714015, 9771708, 11931637 and 5 more]; STS [PMID 1606923, 2668275, 2969800, 6957717, 9668121, 10049998 and 3 more]; SULF1 [PMID 9668121]; SULF2 [PMID 9668121]; SUOX [PMID 956383, 9668121, 11931637, 12716056, 14729666].
PAPSS2 catalyses a step that precedes the step catalysed by CHST1 [PMID 9405439, 9639683, 9668121, 10049591]; CHST15 [PMID 9668121, 11572857]; GAL3ST1 [PMID 1330860, 8830034, 9668121, 11931637, 12716056]; SLC35B2 [PMID 8619989, 9576487, 9668121, 9771708, 11931637, 12716056 and 2 more]; SLC35B3 [PMID 8619989, 9576487, 9668121, 9771708, 12716889, 16492677]; SULT1A1 [PMID 6950087, 8126143, 8697101, 9034160, 9463486, 9566739 and 14 more]; SULT1A2 [PMID 447677, 8697101, 9566739, 9576487, 9668121, 9771708 and 8 more]; SULT1A3 [PMID 3860259, 6139755, 6770210, 6950087, 8126143, 9463486 and 14 more]; SULT1C3 [PMID 9668121]; SULT1E1 [PMID 1588921, 2268288, 6950087, 7678732, 7779757, 8126143 and 18 more]; SULT2A1 [PMID 1588921, 2268288, 6950087, 7589785, 7678732, 7779757 and 23 more]; SULT2B1 [PMID 2268288, 8185618, 9576487, 9668121, 9771708, 9799594 and 7 more]; TPST1 [PMID 9501187, 9668121]; TPST2 [PMID 9668121].